Nogales2020 - Genome-scale metabolic network of Pseudomonas putida (iJN1462) (BioModels BIOMD0000001093): Glutathione metabolism
Organism: Pseudomonas putida
13 reactions and 21 genes.
The model assigns no subsystems; reactions are grouped by the KEGG pathway of their KEGG reaction, so a group may be only a fragment of its pathway.

1. Alanyl aminopeptidase (cys-gly), EC 3.4.11.2, 3.4.13.18, 3.4.11.23, 3.4.11.1, 3.4.13.-
   Cys Gly + H2O => L-Cysteine + Glycine  (cytosol)
   Genes: pepN [PP_2017] or pepA [PP_0980]

2. Gamma-glutamylcysteine synthetase, EC 6.3.2.2
   ATP + L-Cysteine + L-Glutamate => ADP + Gamma-L-Glutamyl-L-cysteine + H+ + Phosphate  (cytosol)
   Genes: gshA [PP_0243]

3. Glutathione synthetase, EC 6.3.2.3
   ATP + Gamma-L-Glutamyl-L-cysteine + Glycine => ADP + Reduced glutathione + H+ + Phosphate  (cytosol)
   Genes: gshB [PP_4993]

4. Glutathione oxidoreductase, EC 1.8.1.7
   Oxidized glutathione + H+ + NADPH <=> 2 Reduced glutathione + NADP+  (cytosol)
   Genes: gor [PP_3819]

5. Glutathione peridoxase, EC 1.11.1.9
   2 Reduced glutathione + Hydrogen peroxide => Oxidized glutathione + 2 H2O  (cytosol)
   Genes: gpx [PP_1874] or PP_1686 or PP_0777

6. Gamma-glutamylcysteine synthetase, EC 6.3.2.2
   ATP + L-Cysteine + L-Glutamate => ADP + Gamma-L-Glutamyl-L-cysteine + H+ + Phosphate  (cytosol)
   Genes: gshA [PP_0243] or PP_3253

7. Beta-D-Glucose-6-phosphate NADP+ 1-oxoreductase, EC 1.1.1.363, 1.1.1.49
   Beta D glucose 6 phosphate + NADP+ => 6-phospho-D-glucono-1,5-lactone + H+ + NADPH  (cytosol)
   Genes: zwfA [PP_1022] or zwf [PP_5351] or zwfB [PP_4042]

8. Glutathione hydralase (periplasmic), EC 3.4.19.13
   Reduced glutathione + H2O => Cys Gly + L-Glutamate  (periplasm)
   Genes: PP_3535 or ggt [PP_4659]

9. Isocitrate dehydrogenase (NADP), EC 1.1.1.42
   Isocitrate + NADP+ <=> 2-Oxoglutarate + CO2 + NADPH  (cytosol)
   Genes: idh [PP_4012] or icd [PP_4011]

10. 5-Oxoproline amidohydrolase (ATP-hydrolysing) (ir), EC 3.5.2.9
   5-Oxoproline + ATP + 2 H2O => ADP + L-Glutamate + H+ + Phosphate  (cytosol)
   Genes: oplA [PP_3515] and oplB [PP_3514]

11. Ornithine Decarboxylase, EC 4.1.1.17
   H+ + Ornithine => CO2 + Putrescine  (cytosol)
   Genes: speC [PP_0864]

12. Phosphogluconate 2 dehydrogenase, EC 1.1.1.43
   6-Phospho-2-dehydro-D-gluconate + NADPH <=> 6-Phospho-D-gluconate + 2 H+ + NADP+  (cytosol)
   Genes: ptxD [PP_3376]

13. Phosphogluconate dehydrogenase, EC 1.1.1.44, 1.1.1.351
   6-Phospho-D-gluconate + NADP+ => CO2 + NADPH + D-Ribulose 5-phosphate  (cytosol)
   Genes: gntZ [PP_4043]